Organism: Arabidopsis thaliana (Mouse-ear cress)

Sub-pathway: 2-hydroxy-3-oxobutyl phosphate from D-ribulose 5-phosphate
Step 1 of 1: Bifunctional riboflavin biosynthesis protein RIBA 1, chloroplastic, gene RIBA1 (At5g64300), UniProt P47924, EC 4.1.99.12, 3.5.4.25
  D-ribulose 5-phosphate = (2S)-2-hydroxy-3-oxobutyl phosphate + formate + H(+) [RHEA:18457] PMID:23203051
  GTP + 4 H2O = 2,5-diamino-6-hydroxy-4-(5-phosphoribosylamino)-pyrimidine + formate + 2 phosphate + 3 H(+) [RHEA:23704] PMID:23203051
  Cofactors: Mg(2+), Mn(2+), Zn(2+)
  Location: Plastid, chloroplast
Step 1 of 1: Monofunctional riboflavin biosynthesis protein RIBA 2, chloroplastic, gene RIBA2 (At2g22450), UniProt Q6NLQ7, EC 4.1.99.12
  D-ribulose 5-phosphate = (2S)-2-hydroxy-3-oxobutyl phosphate + formate + H(+) [RHEA:18457] PMID:23203051
  Cofactors: Mg(2+), Mn(2+)
  Location: Plastid, chloroplast
  Function: Involved in riboflavin biosynthesis. Catalyzes the conversion of D-ribulose 5-phosphate to formate and 3,4-dihydroxy-2-butanone 4-phosphate. RIBA2 and RIBA3 together are not able to complement the loss of function of RIBA1.

Sub-pathway: 5-amino-6-(D-ribitylamino)uracil from GTP
Step 1 of 4: Bifunctional riboflavin biosynthesis protein RIBA 1, chloroplastic, gene RIBA1 (At5g64300), UniProt P47924, EC 4.1.99.12, 3.5.4.25
  D-ribulose 5-phosphate = (2S)-2-hydroxy-3-oxobutyl phosphate + formate + H(+) [RHEA:18457] PMID:23203051
  GTP + 4 H2O = 2,5-diamino-6-hydroxy-4-(5-phosphoribosylamino)-pyrimidine + formate + 2 phosphate + 3 H(+) [RHEA:23704] PMID:23203051
  Cofactors: Mg(2+), Mn(2+), Zn(2+)
  Location: Plastid, chloroplast
  Function: Involved in riboflavin biosynthesis. Catalyzes both the conversion of D-ribulose 5-phosphate to formate and 3,4-dihydroxy-2-butanone 4-phosphate and the conversion of GTP to 2,5-diamino-6-ribosylamino-4(3H)-pyrimidinone 5'-phosphate (DARP), formate and pyrophosphate. RIBA2 and RIBA3 together are not able to complement the loss of function of RIBA1.
Step 1 of 4: Monofunctional riboflavin biosynthesis protein RIBA 3, chloroplastic, gene RIBA3 (At5g59750), UniProt Q9FN89, EC 3.5.4.25
  GTP + 4 H2O = 2,5-diamino-6-hydroxy-4-(5-phosphoribosylamino)-pyrimidine + formate + 2 phosphate + 3 H(+) [RHEA:23704] PMID:23203051
  Cofactors: Zn(2+)
  Location: Plastid, chloroplast
  Function: Involved in riboflavin biosynthesis. Catalyzes the conversion of GTP to 2,5-diamino-6-ribosylamino-4(3H)-pyrimidinone 5'-phosphate (DARP), formate and pyrophosphate. RIBA2 and RIBA3 together are not able to complement the loss of function of RIBA1.
Step 2 of 4: Riboflavin biosynthesis protein PYRD, chloroplastic, gene PYRD (At4g20960), UniProt Q8GWP5, EC 3.5.4.26
  2,5-diamino-6-hydroxy-4-(5-phosphoribosylamino)-pyrimidine + H2O + H(+) = 5-amino-6-(5-phospho-D-ribosylamino)uracil + NH4(+) [RHEA:21868] PMID:15208317
  Cofactors: Zn(2+)
  Location: Plastid, chloroplast
  Function: Monofunctional pyrimidine deaminase involved in the riboflavin biosynthesis pathway. Also has a reductase domain that lacks catalytically essential substrate-binding residues.
Step 3 of 4: Riboflavin biosynthesis protein PYRR, chloroplastic, gene PYRR (At3g47390), UniProt Q9STY4, EC 1.1.1.193, 3.2.2.-
  5-amino-6-(5-phospho-D-ribitylamino)uracil + NADP(+) = 5-amino-6-(5-phospho-D-ribosylamino)uracil + NADPH + H(+) [RHEA:17845] PMID:23150645
  2,5-diamino-6-hydroxy-4-(5-phosphoribosylamino)-pyrimidine + H2O = 2,5,6-triamino-4-hydroxypyrimidine + D-ribose 5-phosphate [RHEA:23436] PMID:25431972
  5-amino-6-(5-phospho-D-ribosylamino)uracil + H2O = 5,6-diaminouracil + D-ribose 5-phosphate [RHEA:55020] PMID:25431972
  Location: Plastid, chloroplast

Sub-pathway: riboflavin from 2-hydroxy-3-oxobutyl phosphate and 5-amino-6-(D-ribitylamino)uracil
Step 1 of 2: 6,7-dimethyl-8-ribityllumazine synthase, chloroplastic, gene At2g44050, UniProt O80575, EC 2.5.1.78
  (2S)-2-hydroxy-3-oxobutyl phosphate + 5-amino-6-(D-ribitylamino)uracil = 6,7-dimethyl-8-(1-D-ribityl)lumazine + phosphate + 2 H2O + H(+) [RHEA:26152]
  Location: Plastid, chloroplast
  Function: Catalyzes the formation of 6,7-dimethyl-8-ribityllumazine by condensation of 5-amino-6-(D-ribitylamino)uracil with 3,4-dihydroxy-2-butanone 4-phosphate. This is the penultimate step in the biosynthesis of riboflavin (By similarity).

Pathway: riboflavin biosynthesis (cofactor biosynthesis) in Arabidopsis thaliana (Mouse-ear cress).
